MNXR154797: Transport of AspHisCys, Extracellular

Reaction: PMF (MNXM01) [side 1] + Aspartyl-Histidyl-Cysteine (MNXM744651) [side 1] = PMF (MNXM01) [side 2] + Aspartyl-Histidyl-Cysteine (MNXM744651) [side 2]
Mass and charge balanced. Transport between compartments.

The same reaction in each source database:
- BiGG ASPHISCYSt (Transport of AspHisCys, Extracellular): H+ [cytosol] + Aspartyl-Histidyl-Cysteine [cytosol] = H+ [extracellular] + Aspartyl-Histidyl-Cysteine [extracellular]
- VMH ASPHISCYSt: h [extracellular] + Aspartyl-Histidyl-Cysteine [extracellular] => h [cytosol] + Aspartyl-Histidyl-Cysteine [cytosol]
